Ortholog: ParB family transcriptional regulator, chromosome partitioning protein
KEGG ortholog K03497
Symbol: parB, spo0J

Functional classification
* KEGG Orthology (KO) > Brite Hierarchies > Protein families: genetic information processing > Transcription factors
* KEGG Orthology (KO) > Brite Hierarchies > Protein families: genetic information processing > Chromosome and associated proteins
* KEGG Orthology (KO) > Brite Hierarchies > Protein families: signaling and cellular processes > Cytoskeleton proteins
* Transcription factors > Prokaryotic type > Other transcription factors > Others
* Chromosome and associated proteins > Prokaryotic type > Chromosome partitioning proteins > Other chromosome partitioning proteins
* Cytoskeleton proteins > Prokaryotic cytoskeleton proteins > MinD / ParA class of bacterial cytoskeletal proteins

Genes in model organisms
* Bacillus subtilis subsp. subtilis 168: parB, noc
* Mycobacterium tuberculosis H37Rv: parB
* Pseudomonas aeruginosa PAO1: spoOJ

Cross-references
* COG: COG1475

References
* Ireton K et al. spo0J is required for normal chromosome segregation as well as the initiation of sporulation in Bacillus subtilis. J Bacteriol 176:5320-9 (1994) PMID:8071208
